Enzyme: Camk1
Species: Rattus norvegicus
Database: iPTMnet
Note: the organism is that of the substrates

Substrates (phosphorylation sites) (1):
- Nos1 (nitric oxide synthase 1): S847 (RLIMS-P); PMID 10400690
